Compound: Sarcosine
KEGG compound C00213
Also called: N-Methylglycine

Properties
- Formula: C3H7NO2
- Exact mass: 89.0477
- Mol weight: 89.09

Reactions
- S-Adenosyl-L-methionine + Glycine <=> S-Adenosyl-L-homocysteine + Sarcosine (R00367, EC 2.1.1.156, 2.1.1.162)
- Sarcosine + H2O + Oxygen <=> Glycine + Formaldehyde + Hydrogen peroxide (R00610, EC 1.5.3.1)
- Sarcosine + Tetrahydrofolate + Electron-transferring flavoprotein <=> Glycine + 5,10-Methylenetetrahydrofolate + Reduced electron-transferring flavoprotein (R00611, EC 1.5.8.3)
- N-Carbamoylsarcosine + H2O <=> Sarcosine + CO2 + Ammonia (R01563, EC 3.5.1.59)
- N,N-Dimethylglycine + Tetrahydrofolate + Oxygen <=> Sarcosine + 5,10-Methylenetetrahydrofolate + Hydrogen peroxide (R01564, EC 1.5.3.10)
- N,N-Dimethylglycine + Tetrahydrofolate + Electron-transferring flavoprotein <=> Sarcosine + 5,10-Methylenetetrahydrofolate + Reduced electron-transferring flavoprotein (R01565, EC 1.5.8.4)
- Creatine + H2O <=> Sarcosine + Urea (R01566, EC 3.5.3.3)
- Sarcosine + H2O + Oxygen <=> Glyoxylate + Methylamine + Hydrogen peroxide (R05862, EC 1.4.3.19)
- Acetyl phosphate + Methylamine + Thioredoxin disulfide + H2O <=> Sarcosine + Orthophosphate + Thioredoxin (R07227, EC 1.21.4.3)
- S-Adenosyl-L-methionine + Sarcosine <=> S-Adenosyl-L-homocysteine + N,N-Dimethylglycine (R07243, EC 2.1.1.156, 2.1.1.157)
- 2 S-Adenosyl-L-methionine + Sarcosine <=> 2 S-Adenosyl-L-homocysteine + Betaine (R10061, EC 2.1.1.157)
- Sarcosine + Tetrahydrofolate + Oxygen <=> Glycine + 5,10-Methylenetetrahydrofolate + Hydrogen peroxide (R12967, EC 1.5.3.24)
- N,N-Dimethylglycine + 2 Oxidized ferredoxin + H2O <=> Sarcosine + Formaldehyde + 2 Reduced ferredoxin + 2 H+ (R13028, EC 1.5.7.3)
- Sarcosine + 2 Oxidized ferredoxin + H2O <=> Glycine + Formaldehyde + 2 Reduced ferredoxin + 2 H+ (R13029, EC 1.5.7.3)

Pathways
- Glycine, serine and threonine metabolism (map00260)
- Arginine and proline metabolism (map00330)
- One carbon pool by folate (map00670)
- Metabolic pathways (map01100)

Modules
- Betaine metabolism, animals, betaine => glycine (M00974)
- Betaine degradation, bacteria, betaine => pyruvate (M00975)

Networks
- Glycine, serine and arginine metabolism (nt06033)
- Folate metabolism (nt06038)

Cross-references
- CAS: 107-97-1
- PubChem: 3513
- ChEBI: 15611
- PDB-CCD: SAR[PDBj]
- J-GLOBAL: J5.067I
